Organism: Homo sapiens
Type: enzyme
EC: 2.3.2.27
Location: Nucleus
General function: Involved in zinc ion binding
Specific function: Acts as an E3 ubiquitin-protein ligase. Promotes SMAD4 ubiquitination, nuclear exclusion and degradation via the ubiquitin proteasome pathway. According to PubMed:16751102, does not promote a decrease in the level of endogenous SMAD4. May act as a transcriptional repressor. Inhibits the transcriptional response to TGF-beta/BMP signaling cascade. Plays a role in the control of cell proliferation. Its association with SMAD2 and SMAD3 stimulates erythroid differentiation of hematopoietic stem/progenitor. Monoubiquitinates SMAD4 and acts as an inhibitor of SMAD4-dependent TGF-beta/BMP signaling cascade (Monoubiquitination of SMAD4 hampers its ability to form a stable complex with activated SMAD2/3 resulting in inhibition of TGF- beta/BMP signaling cascade)
Domains: Bromodomain (PF00439), PHD (PF00628), zf-B_box (PF00643)

Associated metabolites:
Adenosine monophosphate; Pyrophosphate; Adenosine triphosphate; Phosphate; TGF-beta

Gene Ontology:
Component: intracellular; cell part
Function: cation binding; protein binding; ion binding; metal ion binding; binding; transition metal ion binding; zinc ion binding

References:
PMID 16710414, PMID 19608861, PMID 18669648, PMID 18220336, PMID 10022127, PMID 10439047, PMID 17344846, PMID 10470851, PMID 16751102, PMID 11331580, PMID 12096914, PMID 15820681, PMID 19135894

Protein: E3 ubiquitin-protein ligase TRIM33 (gene TRIM33, UniProt Q9UPN9, HMDBP09287, locus 1p13.1); also called Ectodermin homolog, Protein Rfg7, RET-fused gene 7 protein, TIF1-gamma, Transcription intermediary factor 1-gamma, Tripartite motif-containing protein 33